Organism: Pseudomonas aeruginosa PAO1
Location: Cell inner membrane; Multi-pass membrane protein
General function: Involved in transporter activity
Specific function: Part of the binding-protein-dependent transport system for dipeptides; probably responsible for the translocation of the substrate across the membrane

Reactions:
Homocarnosine + Adenosine triphosphate + Water => Homocarnosine + Adenosine diphosphate + Phosphate + Hydrogen ion + ADP

Metabolites:
Adenosine triphosphate; ADP; Cysteinylglycine; D-Alanyl-D-alanine; Homocarnosine; Hydrogen ion; L-Ala-D-Glu-meso-A2pm; L-Cystathionine; L-Prolinylglycine; Phosphate; Water

Gene Ontology:
Component: cell part; membrane
Function: transporter activity
Process: establishment of localization; transport

Protein: Dipeptide transport system permease protein dppB (dppB, PA4503)